D-Lyxulose (cpd00259) in ModelSEED biochemistry

formula C5H10O5, charge 0, mass 150.0; SMILES OCC1(O)OC[C@@H](O)[C@@H]1O; InChIKey LQXVFWRQNMEDEE-OVEKKEMJSA-N

Synonyms: D-threo-pent-2-ulose; D-Xul; D-Xylulose; D-threo-Pentulose; D-threo-pentulose; D-xylulofuranose; D-xylulose; xylulose

KEGG C00310; MetaCyc D-XYLULOSE, D-Xylulofuranose; ChEBI 17140; BiGG rbl__L, xylu__D

Formed in:
- Xylose <=> D-Lyxulose (rxn01044, EC 5.3.1.5)
- NAD + Xylitol <=> NADH + H+ + D-Lyxulose (rxn01385, EC 1.1.1.9)
- NAD + D-Lyxitol <=> NADH + H+ + D-Lyxulose (rxn03883, EC 1.1.1.11)
- NADP + D-Lyxitol <=> NADPH + H+ + D-Lyxulose (rxn04941, EC 1.1.1.287)
- alpha-D-Xylose <=> D-Lyxulose (rxn15191, EC 5.3.1.5)
- beta-D-Xylose <=> D-Lyxulose (rxn15192, EC 5.3.1.5)
- H2O [inside] + ATP [inside] + D-Lyxulose [outside] => ADP [inside] + Phosphate [inside] + H+ [inside] + D-Lyxulose [inside] (rxn18452, EC 3.6.3.17)
- D-Xylose <=> D-Lyxulose (rxn27445, EC 5.3.1.5)
- D-Lyxulose [outside] <=> D-Lyxulose [inside] (rxn28582)
- H+ [outside] + D-Lyxulose [outside] <=> H+ [inside] + D-Lyxulose [inside] (rxn29637)
- D-Ribulose <=> D-Lyxulose (rxn53169)
Consumed in:
- ATP + D-Lyxulose <=> ADP + H+ + D-Xylulose5-phosphate (rxn01199, EC 2.7.1.17)
- D-Lyxulose <=> D-Lyxose (rxn01386, EC 5.3.1.15)
- D-Lyxulose <=> alpha-D-Lyxose (rxn15277, EC 5.3.1.15)
- ATP + D-Lyxulose <=> ADP + H+ + L-Xylulose 5-phosphate (rxn31107)